Mc2r
Organism: Mus musculus
Protein name: Adrenocorticotropic hormone receptor

Ligands in cell-cell communication lists:
1. Pomc (Pro-opiomelanocortin): listed by Baccin 2020, Cain 2020, CellChatDB v2, CellTalkDB, ConnectomeDB2025, LIANA mouse consensus, NicheNet v1, OmniPath ligrecextra, Skelly 2018, Yuzwa 2016; MELANOCORTIN signalling; secreted signaling; KEGG: mmu04080; inferred from the human pair; stimulation; secreted ligand; curators' verdict: not expressed; PMID 26916163, 31402897, 12213892, 9058374, 20371771
2. Crh (Corticotropin-releasing hormone): listed by Baccin 2020, Cain 2020, LIANA mouse consensus, NicheNet v1, OmniPath ligrecextra, Skelly 2018; stimulation; secreted ligand; curators' verdict: not expressed
3. a: listed by Baccin 2020, ConnectomeDB2025, LIANA mouse consensus, NicheNet v1, Skelly 2018; inferred from the human pair; predicted; other ligand; curators' verdict: not expressed; PMID 9058374
4. Adcyap1 (Pituitary adenylate cyclase-activating polypeptide): listed by NicheNet v1; predicted
5. Adm (Pro-adrenomedullin): listed by NicheNet v1; predicted
6. Adm2 (Protein ADM2): listed by NicheNet v1; predicted
7. Agrp (Agouti-related protein): listed by OmniPath ligrecextra; inhibition; PMID 20371771
8. Asip (Agouti-signaling protein): listed by OmniPath ligrecextra; inhibition; PMID 9058374, 20371771
9. Avp (Vasopressin-neurophysin 2-copeptin): listed by NicheNet v1; predicted
10. Calca (Calcitonin gene-related peptide 1): listed by NicheNet v1; predicted
11. Calcb (Calcitonin gene-related peptide 2): listed by NicheNet v1; predicted
12. Cga (Glycoprotein hormones alpha chain): listed by NicheNet v1; predicted
13. Fshb (Follitropin subunit beta): listed by NicheNet v1; predicted
14. Gcg (Pro-glucagon): listed by NicheNet v1; predicted
15. Ghrh (Somatoliberin): listed by NicheNet v1; predicted
16. Gip (Gastric inhibitory polypeptide): listed by NicheNet v1; predicted
17. Iapp (Islet amyloid polypeptide): listed by NicheNet v1; predicted
18. Insl3 (Insulin-like 3): listed by NicheNet v1; predicted
19. Lhb (Lutropin subunit beta): listed by NicheNet v1; predicted
20. Nps (Neuropeptide S): listed by NicheNet v1; predicted
21. Pard3 (Partitioning defective 3 homolog): listed by Cain 2020
22. Pth (Parathyroid hormone): listed by NicheNet v1; predicted
23. Pth2 (Tuberoinfundibular peptide of 39 residues): listed by NicheNet v1; predicted
24. Pthlh (Parathyroid hormone-related protein): listed by NicheNet v1; predicted
25. Rln1 (Prorelaxin 1): listed by NicheNet v1; predicted
26. Rln3 (Relaxin-3): listed by NicheNet v1; predicted
27. Sct (Secretin): listed by NicheNet v1; predicted
28. Tshb (Thyrotropin subunit beta): listed by NicheNet v1; predicted
29. Vip (VIP peptides): listed by NicheNet v1; predicted